Receptor: Scn8a
Organism: Mus musculus
Protein name: Sodium channel protein type 8 subunit alpha

Ligands in cell-cell communication lists:
1. Fgf13 (Fibroblast growth factor 13): listed by Baccin 2020, Cain 2020, LIANA mouse consensus, Skelly 2018; GrowthFactor; secreted ligand; curators' verdict: not expressed; PMID 15282281